# NAADP nicotinate-lyase (2'-phospho-cyclic-ADP-ribose-forming)
KEGG reaction R10632

Equation
2'-Phospho-cyclic ADP-ribose + Nicotinate + H+ <=> Nicotinic acid adenine dinucleotide phosphate

Compounds
- H+ (C00080, H)
- Nicotinate (C00253, C6H5NO2)
- Nicotinic acid adenine dinucleotide phosphate (C13051, C21H28N6O18P3)
- 2'-Phospho-cyclic ADP-ribose (C20742, C15H22N5O16P3)

Substrate-product pairs
- Nicotinate / Nicotinic acid adenine dinucleotide phosphate (RC00033)
- Nicotinic acid adenine dinucleotide phosphate / 2'-Phospho-cyclic ADP-ribose (RC03216)

Enzymes
- 2'-phospho-ADP-ribosyl cyclase/2'-phospho-cyclic-ADP-ribose transferase (EC 2.4.99.20)

Orthologs
- ADP-ribosyl cyclase 1 (CD38, K01242): human BST1, CD38
- ADP-ribosyl cyclase 2 (BST1, CD157, K18152): human BST1

Cross-references
- RHEA: 38610
